tricyclodecane-9-yl-xanthogenate
Rattus norvegicus, Comparative Toxicogenomics Database, MeSH C046498

Interactions in context:
- tricyclodecane-9-yl-xanthogenate inhibits the reaction [CRP protein results in increased expression of NOS2 mRNA] (PMID 9767445)
- tricyclodecane-9-yl-xanthogenate inhibits the reaction [CRP protein results in increased expression of NOS2 protein] (PMID 9767445)
- tricyclodecane-9-yl-xanthogenate inhibits the reaction [Adenosine Triphosphate results in increased expression of HSPD1 protein] (PMID 16178011)

Effects on cell and tissue processes:
- tricyclodecane-9-yl-xanthogenate inhibits the reaction [1-methylanthracene results in decreased gap junction channel activity], in Liver, Epithelial Cells, Cell Line (PMID 26023933)
- tricyclodecane-9-yl-xanthogenate inhibits the reaction [1-methylfluorene results in decreased gap junction channel activity], in Liver, Epithelial Cells, Cell Line (PMID 26023933)
- tricyclodecane-9-yl-xanthogenate inhibits the reaction [1-methylpyrene results in decreased gap junction channel activity], in Liver, Epithelial Cells, Cell Line (PMID 26023933)
- tricyclodecane-9-yl-xanthogenate inhibits the reaction [2,4,5,2',4',5'-hexachlorobiphenyl results in decreased gap junction channel activity], in Liver, Epithelial Cells, Cell Line (PMID 26023933)
- tricyclodecane-9-yl-xanthogenate inhibits the reaction [9,10-dimethylanthracene results in decreased gap junction channel activity], in Liver, Epithelial Cells, Cell Line (PMID 26023933)
- tricyclodecane-9-yl-xanthogenate inhibits the reaction [[Acetylcysteine co-treated with Benzoyl Peroxide] results in decreased gap junction channel activity], in Liver, Epithelial Cells, Cell Line (PMID 26023933)
- tricyclodecane-9-yl-xanthogenate inhibits the reaction [DDT results in decreased gap junction channel activity], in Liver, Epithelial Cells, Cell Line (PMID 26023933)
- tricyclodecane-9-yl-xanthogenate inhibits the reaction [dicumyl peroxide results in decreased gap junction channel activity], in Liver, Epithelial Cells, Cell Line (PMID 26023933)
- tricyclodecane-9-yl-xanthogenate inhibits the reaction [fluoranthene results in decreased gap junction channel activity], in Liver, Epithelial Cells, Cell Line (PMID 26023933)
- tricyclodecane-9-yl-xanthogenate inhibits the reaction [fluorene results in decreased gap junction channel activity], in Liver, Epithelial Cells, Cell Line (PMID 26023933)
- tricyclodecane-9-yl-xanthogenate inhibits the reaction [perfluorodecanoic acid results in decreased gap junction channel activity], in Liver, Epithelial Cells, Cell Line (PMID 26023933)
- tricyclodecane-9-yl-xanthogenate inhibits the reaction [perfluorooctanoic acid results in decreased gap junction channel activity], in Liver, Epithelial Cells, Cell Line (PMID 26023933)
- tricyclodecane-9-yl-xanthogenate inhibits the reaction [phenanthrene results in decreased gap junction channel activity], in Liver, Epithelial Cells, Cell Line (PMID 26023933)
- tricyclodecane-9-yl-xanthogenate inhibits the reaction [pyrene results in decreased gap junction channel activity], in Liver, Epithelial Cells, Cell Line (PMID 26023933)
- tricyclodecane-9-yl-xanthogenate inhibits the reaction [R 59022 results in decreased gap junction channel activity], in Liver, Epithelial Cells, Cell Line (PMID 26023933)
- tricyclodecane-9-yl-xanthogenate inhibits the reaction [Methoxychlor results in decreased gap junction-mediated intercellular transport], in Liver, Epithelial Cells, Cell Line (PMID 27413106)
- tricyclodecane-9-yl-xanthogenate inhibits the reaction [vinclozolin results in decreased gap junction-mediated intercellular transport], in Liver, Epithelial Cells, Cell Line (PMID 27413106)
- tricyclodecane-9-yl-xanthogenate inhibits the reaction [AGT protein modified form results in increased inorganic cation import across plasma membrane], in Kidney, Podocytes, Cells, Cultured (PMID 24037962)
- [tricyclodecane-9-yl-xanthogenate co-treated with Barium] inhibits the reaction [TRH protein results in increased monoatomic ion channel activity], in Paraventricular Hypothalamic Nucleus, Neurons (PMID 26470810)
- tricyclodecane-9-yl-xanthogenate inhibits the reaction [TRH protein results in increased monoatomic ion channel activity], in Paraventricular Hypothalamic Nucleus, Neurons (PMID 26470810)
